# MAPK signaling pathway
KEGG reference pathway map04010
Class: Environmental Information Processing > Signal transduction

The mitogen-activated protein kinase (MAPK) cascade is a highly conserved module that is involved in various cellular functions, including cell proliferation, differentiation and migration. Mammals express at least four distinctly regulated groups of MAPKs, extracellular signal-related kinases (ERK)-1/2, Jun amino-terminal kinases (JNK1/2/3), p38 proteins (p38alpha/beta/gamma/delta) and ERK5, that are activated by specific MAPKKs: MEK1/2 for ERK1/2, MKK3/6 for the p38, MKK4/7 (JNKK1/2) for the JNKs, and MEK5 for ERK5. Each MAPKK, however, can be activated by more than one MAPKKK, increasing the complexity and diversity of MAPK signalling. Presumably each MAPKKK confers responsiveness to distinct stimuli. For example, activation of ERK1/2 by growth factors depends on the MAPKKK c-Raf, but other MAPKKKs may activate ERK1/2 in response to pro-inflammatory stimuli.

Interactions and regulation:
3',5'-Cyclic AMP activates RAPGEF2 and PKA.
RAPGEF2 activates HRAS group (HRAS, KRAS, NRAS, RRAS, RRAS2, MRAS).
HRAS group activates BRAF, RAF1 and ARAF.
HRAS group is linked to MAP3K1 (relation type not given).
ARAF activates MAP2K1 and MAP2K2 by phosphorylation.
MAP2K2 phosphorylates ERK.
ERK binds LAMTOR3.
ERK phosphorylates MAPT, STMN1, PLA2G4, MKNK, RPS6KA, ELK1, ELK4 and the complex of MYC + MAX.
LAMTOR3 binds MAP2K1 and MAP2K2.
MAP2K1 phosphorylates ERK.
RPS6KA phosphorylates ATF4.
MKNK phosphorylates ATF4.
RAF1 phosphorylates MAP2K1 and MAP2K2.
BRAF phosphorylates MAP2K1 and MAP2K2.
MAP3K1 phosphorylates IKBKA/IKBKB/IKBKG, MAP2K4, MAP2K1 and MAP2K2.
IKBKA/IKBKB/IKBKG acts indirectly on NFKB1 group (NFKB1, NFKB2, RELA, RELB).
MAP2K4 binds MAPK8IP3, CRK, FLNA and ARRB.
MAP2K4 phosphorylates JNK.
MAPK8IP3 binds MAP3K1.
JNK binds MAPK8IP3 and CRK.
JNK phosphorylates JUN/FOS, JUND, ELK1 and TP53.
JNK inhibits NFATC1 and NFATC3 by phosphorylation.
PKA phosphorylates RAP1A/RAP1B.
RAP1A/RAP1B activates BRAF.
Diacylglycerol activates PRKCA/PRKCB/PRKCG and PKA.
PRKCA/PRKCB/PRKCG phosphorylates HRAS group and RAF1.
CACNA1A group (CACNA1A, CACNA1B, CACNA1C, CACNA1D, CACNA1E, CACNA1F, CACNA1G, CACNA1H, CACNA1I, CACNA1S, CACNA2D1, CACNA2D2, CACNA2D3, CACNA2D4, CACNB1, CACNB2, CACNB3, CACNB4, CACNG1, CACNG2, CACNG3, CACNG4, CACNG5, CACNG6, CACNG7, CACNG8) is linked to RASGRF1/RASGRF2 and RASGRP1 group (RASGRP1, RASGRP2, RASGRP3, RASGRP4) via Calcium cation.
RASGRP1 group activates HRAS group.
RASGRF1/RASGRF2 activates HRAS group.
EGF group (EGF, TGFA, EREG, AREG, FGF1, FGF2, FGF, FGF19, FGF21, FGF23, NGFA, NGFB, BDNF, NTF3, NTF4, INS, IGF1, IGF2, PDGFA, PDGFB, PDGFC_D, CSF1, KITLG, FLT3LG, VEGFA, VEGFB, PGF, VEGFC_D, HGF, ANGPT1, ANGPT2, ANGPT4, EFNA, GDNF, NRTN, ARTN, PSPN) activates EGFR group (EGFR, ERBB2, ERBB3, ERBB4, FGFR1, FGFR2, FGFR3, FGFR4, NGFR, NTRK1, NTRK2, INSR, IGF1R, PDGFRA, PDGFRB, CSF1R, KIT, FLT3, FLT1, FLT4, KDR, MET, TEK, EPHA2, RET).
GNA12/GNG12 activates RASA2.
RASA2 inhibits HRAS group.
SOS binds GRB2.
SOS activates HRAS group.
GRB2 binds EGFR group.
NF1 inhibits HRAS group.
RASA1 inhibits HRAS group.
PTPRR group (PTPRR, PTPN5, PTPN7, DUSP3) inhibits ERK by dephosphorylation.
DUSP1 group (DUSP1, DUSP2S, DUSP6, DUSP9, DUSP10) inhibits ERK by dephosphorylation.
HSPA1_6_8 inhibits JNK.
PPP3C/PPP3R dephosphorylates NFATC1 and NFATC3.
The complex of SRF + ELK4 + ELK1 induces expression of FOS.
SRF binds ELK1 and ELK4.
RAC1 group (RAC1, CDC42, RAC2, RAC3) activates MAP3K1 and PAK1/PAK2.
PAK1/PAK2 phosphorylates MAP3K2/MAP3K3.
MAP4K4 phosphorylates MAP3K1.
MAP4K3 phosphorylates MAP3K1.
MAP3K9/MAP3K10/MLK4 phosphorylates MAP2K7.
MAP2K7 binds MAPK8IP3.
MAP2K7 phosphorylates JNK.
MAP3K8 phosphorylates MAP3K14, IKBKA/IKBKB/IKBKG, MAP2K1 and MAP2K2.
MAP3K14 acts indirectly on NFKB1 group.
MAP3K14 phosphorylates IKBKA/IKBKB/IKBKG.
PPM1A inhibits MAP2K3, MAP2K6, MAP2K7 and MAP2K4 by dephosphorylation.
MAP2K6 phosphorylates P38.
P38 phosphorylates ATF2, ELK1, TP53, ELK4, DDIT3, MAX, MEF2C, MAPKAPK5, MAPKAPK2/MAPKAPK3, RPS6KA5/RPS6KA4 and CDC25B.
RPS6KA5/RPS6KA4 phosphorylates ATF4.
MAPKAPK2/MAPKAPK3 phosphorylates HSPB1 and ATF4.
MAPKAPK5 phosphorylates HSPB1.
MAP2K3 phosphorylates P38.
MAPK8IP1/MAPK8IP2 binds JNK, MAP2K7, MAP3K11 and MAP4K1.
MAP4K1 phosphorylates MAP3K11.
MAP3K11 binds MAPK8IP3.
MAP3K11 phosphorylates MAP2K7.
DUSP2S/DUSP9/DUSP10 inhibits JNK and P38 by dephosphorylation.
MECOM inhibits JNK.
TNF activates TNFRSF1A.
TNFRSF1A is linked to TRADD (relation type not given).
TRADD activates TRAF2.
TRADD indirectly activates CASP3.
CASP3 activates STK4/STK3, PAK1/PAK2 and MAP3K1.
TRAF2 activates MAP4K2, MAP3K5, MAP3K1 and MAP3K7IP1.
MAP3K7IP1 activates MAP3K7.
MAP3K7 phosphorylates MAP3K14, IKBKA/IKBKB/IKBKG, MAP2K3, MAP2K6 and NLK.
MAP3K5 phosphorylates MAP2K3 and MAP2K6.
IL1A/IL1B activates IL1R1/IL1RAP.
IL1R1/IL1RAP activates MYD88.
MYD88 activates IRAK1/IRAK4.
IRAK1/IRAK4 indirectly activates TRAF6.
TRAF6 binds MAP3K7IP1.
TNFSF6 activates TNFRSF6.
TNFRSF6 activates DAXX.
DAXX activates MAP3K5.
TGFB1/TGFB2/TGFB3 activates TGFBR2/TGFBR1.
TGFBR2/TGFBR1 activates DAXX.
Lipopolysaccharide activates CD14.
CD14 acts indirectly on MAP3K7IP1.
MAP3K12/MAP3K13 phosphorylates MAP2K7.
ZAK phosphorylates MAP2K7.
MAP3K6 phosphorylates MAP2K3 and MAP2K6.
AKT inhibits MAP3K5 and MAP2K4 by phosphorylation.
PTPRR group inhibits JNK and P38 by dephosphorylation.
GADD45 activates MAP3K4.
MAP3K4 activates MAP2K3 and MAP2K6 by phosphorylation.
MAP3K7IP2 binds TRAF6.
MAP3K7IP2 activates MAP3K7.
ECSIT binds TRAF6.
TAO activates MAP2K3 and MAP2K6 by phosphorylation.
PPM1B inhibits MAP3K7 by dephosphorylation.
PPP5C inhibits MAP3K5 by dephosphorylation.
MAP2K5 phosphorylates MAPK7.
MAPK7 phosphorylates NR4A1.

Orthologs on the map:
caspase 3 (CASP3, K02187) [EC 3.4.22.56]: human CASP3
death-associated protein 6 (DAXX, K02308): human DAXX
nuclear factor NF-kappa-B p105 subunit (NFKB1, K02580): human NFKB1
nerve growth factor, beta (NGFB, K02582): human NGF
tumor necrosis factor receptor superfamily member 16 (NGFR, TNFRSF16, K02583): human NGFR
classical protein kinase C alpha type (PRKCA, K02677) [EC 2.7.11.13]: human PRKCA, PRKCB, PRKCG; budding yeast PKC1
GTPase HRas (HRAS, K02833): human HRAS
son of sevenless (SOS, K03099): human SOS1, SOS2; budding yeast CDC25
tumor necrosis factor superfamily, member 2 (TNF, TNFA, K03156): human TNF
tumor necrosis factor receptor superfamily member 1A (TNFRSF1A, TNFR1, K03158): human TNFRSF1A
tumor necrosis factor receptor type 1-associated DEATH domain protein (TRADD, K03171): human TRADD
TNF receptor-associated factor 2 (TRAF2, K03173) [EC 2.3.2.27]: human TRAF2
TNF receptor-associated factor 6 (TRAF6, K03175) [EC 2.3.2.27]: human TRAF6
neurotrophic tyrosine kinase receptor type 1 (NTRK1, TRKA, K03176) [EC 2.7.10.1]: human NTRK1
heat shock 70kDa protein 1/6/8 (HSPA1_6_8, K03283): human HSPA1A, HSPA1B, HSPA1L, HSPA2, HSPA6, HSPA8; budding yeast SSA1, SSA3, SSB1, SSA4, SSA2, SSB2
voltage-dependent calcium channel P/Q type alpha-1A (CACNA1A, CAV2.1, K04344): human CACNA1A
protein kinase A (PKA, K04345) [EC 2.7.11.11]: human PRKACA, PRKACB, PRKACG, PRKX; budding yeast TPK1, TPK3, TPK2
guanine nucleotide-binding protein subunit alpha-12 (GNA12, K04346): human GNA12
guanine nucleotide-binding protein G(I)/G(S)/G(O) subunit gamma-12 (GNG12, K04347): human GNG12, 648044
serine/threonine-protein phosphatase 2B catalytic subunit (PPP3C, CNA, K04348) [EC 3.1.3.16]: human PPP3CA, PPP3CB, PPP3CC; budding yeast CNA1, CMP2
Ras-specific guanine nucleotide-releasing factor 1 (RASGRF1, K04349): human RASGRF1
RAS guanyl-releasing protein 1 (RASGRP1, K04350): human RASGRP1
Ras GTPase-activating protein 1 (RASA1, RASGAP, K04352): human RASA1
Ras-related protein Rap-1A (RAP1A, K04353): human RAP1A
brain-derived neurotrophic factor (BDNF, K04355): human BDNF
neurotrophin 3 (NTF3, K04356): human NTF3
epidermal growth factor (EGF, K04357): human EGF
fibroblast growth factor (FGF, K04358): human FGF1, FGF2, FGF3, FGF4, FGF5, FGF6, FGF7, FGF8, FGF9, FGF10, FGF11, FGF12, FGF13, FGF14, FGF20, FGF21, FGF22, FGF23, FGF18, FGF17, FGF16, FGF19
platelet-derived growth factor subunit A (PDGFA, K04359): human PDGFA, PDGFB
neurotrophic tyrosine kinase receptor type 2 (NTRK2, TRKB, K04360) [EC 2.7.10.1]: human NTRK2
epidermal growth factor receptor (EGFR, ERBB1, K04361) [EC 2.7.10.1]: human EGFR
fibroblast growth factor receptor 1 (FGFR1, CD331, K04362) [EC 2.7.10.1]: human FGFR1
platelet-derived growth factor receptor alpha (PDGFRA, CD140A, K04363) [EC 2.7.10.1]: human PDGFRA
growth factor receptor-bound protein 2 (GRB2, K04364): human GRB2
B-Raf proto-oncogene serine/threonine-protein kinase (BRAF, K04365) [EC 2.7.11.1]: human BRAF
RAF proto-oncogene serine/threonine-protein kinase (RAF1, K04366) [EC 2.7.11.1]: human RAF1
mitogen-activated protein kinase kinase 1 (MAP2K1, MEK1, K04368) [EC 2.7.12.2]: human MAP2K1
mitogen-activated protein kinase kinase 2 (MAP2K2, MEK2, K04369) [EC 2.7.12.2]: human MAP2K2
ragulator complex protein LAMTOR3 (LAMTOR3, MP1, K04370): human LAMTOR3
mitogen-activated protein kinase 1/3 (ERK, MAPK1_3, K04371) [EC 2.7.11.24]: human MAPK1, MAPK3; budding yeast FUS3, KSS1
MAP kinase interacting serine/threonine kinase (MKNK, MNK, K04372) [EC 2.7.11.1]: human MKNK2, MKNK1
ribosomal protein S6 kinase alpha-1/2/3/6 (RPS6KA, K04373) [EC 2.7.11.1]: human RPS6KA6, RPS6KA1, RPS6KA2, RPS6KA3
cyclic AMP-dependent transcription factor ATF-4 (ATF4, CREB2, K04374): human ATF4
ETS domain-containing protein Elk-1 (ELK1, K04375): human ELK1
ETS domain-containing protein Elk-4 (ELK4, SAP1, K04376): human ELK4
Myc proto-oncogene protein (MYC, K04377): human MYC
serum response factor (SRF, K04378): human SRF
proto-oncogene protein c-fos (FOS, K04379): human FOS
microtubule-associated protein tau (MAPT, TAU, K04380): human MAPT
stathmin 1 (STMN1, K04381): human STMN1
interleukin 1 alpha (IL1A, K04383): human IL1A
interleukin 1 receptor type I (IL1R1, CD121a, K04386): human IL1R1
TGF-beta receptor type-2 (TGFBR2, K04388) [EC 2.7.11.30]: human TGFBR2
tumor necrosis factor ligand superfamily member 6 (TNFSF6, FASL, K04389): human FASLG
tumor necrosis factor receptor superfamily member 6 (TNFRSF6, FAS, K04390): human FAS
monocyte differentiation antigen CD14 (CD14, K04391): human CD14
Ras-related C3 botulinum toxin substrate 1 (RAC1, K04392): human RAC1
cell division control protein 42 (CDC42, K04393): human CDC42; budding yeast CDC42
growth arrest and DNA-damage-inducible protein (GADD45, K04402): human GADD45G, GADD45A, GADD45B
TAK1-binding protein 1 (MAP3K7IP1, TAB1, K04403): human TAB1
TAK1-binding protein 2 (MAP3K7IP2, TAB2, K04404): human TAB2
evolutionarily conserved signaling intermediate in Toll pathway (ECSIT, K04405): human ECSIT
mitogen-activated protein kinase kinase kinase kinase 3 (MAP4K3, GLK, K04406) [EC 2.7.11.1]: human MAP4K3
mitogen-activated protein kinase kinase kinase kinase 4 (MAP4K4, HGK, K04407) [EC 2.7.11.1]: human MAP4K4
mitogen-activated protein kinase kinase kinase kinase 1 (MAP4K1, HPK1, K04408) [EC 2.7.11.1]: human MAP4K1
p21-activated kinase 1 (PAK1, K04409) [EC 2.7.11.1]: human PAK1; budding yeast STE20
p21-activated kinase 2 (PAK2, K04410) [EC 2.7.11.1]: human PAK2
serine/threonine kinase 4 (STK4, MST1, K04411): human STK4
serine/threonine kinase 3 (STK3, MST2, K04412): human STK3
mitogen-activated protein kinase kinase kinase kinase 2 (MAP4K2, GCK, K04414) [EC 2.7.11.1]: human MAP4K2
mitogen-activated protein kinase kinase kinase 8 (MAP3K8, COT, K04415) [EC 2.7.11.25]: human MAP3K8
mitogen-activated protein kinase kinase kinase 1 (MAP3K1, MEKK1, K04416) [EC 2.7.11.25]: human MAP3K1
mitogen-activated protein kinase kinase kinase 9 (MAP3K9, MLK1, K04417) [EC 2.7.11.25]: human MAP3K9
mitogen-activated protein kinase kinase kinase 10 (MAP3K10, MLK2, K04418) [EC 2.7.11.25]: human MAP3K10
mitogen-activated protein kinase kinase kinase 11 (MAP3K11, MLK3, K04419) [EC 2.7.11.25]: human MAP3K11
mitogen-activated protein kinase kinase kinase 2 (MAP3K2, MEKK2, K04420) [EC 2.7.11.25]: human MAP3K2
mitogen-activated protein kinase kinase kinase 3 (MAP3K3, MEKK3, K04421) [EC 2.7.11.25]: human MAP3K3
mitogen-activated protein kinase kinase kinase 13 (MAP3K13, LZK, K04422) [EC 2.7.11.25]: human MAP3K13
mitogen-activated protein kinase kinase kinase 12 (MAP3K12, MUK, K04423) [EC 2.7.11.25]: human MAP3K12
sterile alpha motif and leucine zipper containing kinase AZK (ZAK, MLTK, K04424) [EC 2.7.11.25]: human MAP3K20
mitogen-activated protein kinase kinase kinase 6 (MAP3K6, ASK2, K04425) [EC 2.7.11.25]: human MAP3K6
mitogen-activated protein kinase kinase kinase 5 (MAP3K5, ASK1, K04426) [EC 2.7.11.25]: human MAP3K5
mitogen-activated protein kinase kinase kinase 7 (MAP3K7, TAK1, K04427) [EC 2.7.11.25]: human MAP3K7
mitogen-activated protein kinase kinase kinase 4 (MAP3K4, MEKK4, K04428) [EC 2.7.11.25]: human MAP3K4
thousand and one amino acid protein kinase (TAO, K04429) [EC 2.7.11.1]: human TAOK3, TAOK1, TAOK2
mitogen-activated protein kinase kinase 4 (MAP2K4, MKK4, K04430) [EC 2.7.12.2]: human MAP2K4
mitogen-activated protein kinase kinase 7 (MAP2K7, MKK7, K04431) [EC 2.7.12.2]: human MAP2K7
mitogen-activated protein kinase kinase 3 (MAP2K3, MKK3, K04432) [EC 2.7.12.2]: human MAP2K3
mitogen-activated protein kinase kinase 6 (MAP2K6, MKK6, K04433) [EC 2.7.12.2]: human MAP2K6
mitogen-activated protein kinase 8 interacting protein 1 (MAPK8IP1, JIP1, K04434): human MAPK8IP1
mitogen-activated protein kinase 8 interacting protein 2 (MAPK8IP2, JIP2, K04435): human MAPK8IP2
mitogen-activated protein kinase 8 interacting protein 3 (MAPK8IP3, JIP3, K04436): human MAPK8IP3
filamin-A (FLNA, K04437): human FLNA, FLNB, FLNC
C-crk adapter molecule crk (CRK, CRKII, K04438): human CRK, CRKL
beta-arrestin (ARRB, K04439): human ARRB1, ARRB2
mitogen-activated protein kinase 8/9/10 (c-Jun N-terminal kinase) (JNK, K04440) [EC 2.7.11.24]: human MAPK8, MAPK9, MAPK10
p38 MAP kinase (P38, K04441) [EC 2.7.11.24]: human MAPK14, MAPK11, MAPK13, MAPK12; budding yeast HOG1
mitogen-activated protein kinase-activated protein kinase 5 (MAPKAPK5, PRAK, K04442) [EC 2.7.11.1]: human MAPKAPK5
mitogen-activated protein kinase-activated protein kinase 2 (MAPKAPK2, K04443) [EC 2.7.11.1]: human MAPKAPK2
mitogen-activated protein kinase-activated protein kinase 3 (MAPKAPK3, K04444) [EC 2.7.11.1]: human MAPKAPK3
ribosomal protein S6 kinase alpha-5 (RPS6KA5, MSK1, K04445) [EC 2.7.11.1]: human RPS6KA5
nuclear factor of activated T-cells, cytoplasmic 1 (NFATC1, NFAT2, K04446): human NFAT5, NFATC1, NFATC2, NFATC3, NFATC4
transcription factor AP-1 (JUN, K04448): human JUN
transcription factor jun-D (JUND, K04449): human JUND
cyclic AMP-dependent transcription factor ATF-2 (ATF2, CREBP1, K04450): human ATF2
tumor protein p53 (TP53, P53, K04451): human TP53
DNA damage-inducible transcript 3 (DDIT3, CHOP, K04452): human DDIT3
Max protein (MAX, K04453): human MAX
MADS-box transcription enhancer factor 2C (MEF2C, K04454): human MEF2C
heat shock protein beta-1 (HSPB1, K04455): human HSPB1
RAC serine/threonine-protein kinase (AKT, K04456) [EC 2.7.11.1]: human AKT3, AKT1, AKT2
protein phosphatase 1A (PPM1A, PP2CA, K04457) [EC 3.1.3.16]: human PPM1A
receptor-type tyrosine-protein phosphatase R (PTPRR, K04458) [EC 3.1.3.48]: human PTPN7, PTPRR, PTPN5
dual specificity protein phosphatase (DUSP2S, MKP, K04459) [EC 3.1.3.16, 3.1.3.48]: human DUSP14, DUSP10, DUSP1, DUSP2, DUSP3, DUSP4, DUSP5, DUSP6, DUSP7, DUSP8, DUSP9, DUSP22, DUSP16; budding yeast PPS1
serine/threonine-protein phosphatase 5 (PPP5C, K04460) [EC 3.1.3.16]: human PPP5C; budding yeast PPT1
protein phosphatase 1B (PPM1B, PP2CB, K04461) [EC 3.1.3.16]: human PPM1B
[histone H3]-lysine9 N-methyltransferase (ecotropic virus integration site 1 protein) (MECOM, EVI1, K04462) [EC 2.1.1.367]: human MECOM
mitogen-activated protein kinase kinase 5 (MAP2K5, MEK5, K04463) [EC 2.7.12.2]: human MAP2K5
mitogen-activated protein kinase 7 (MAPK7, K04464) [EC 2.7.11.24]: human MAPK7; budding yeast SLT2
nuclear receptor subfamily 4 group A member 1 (NR4A1, HMR, K04465): human NR4A1
mitogen-activated protein kinase kinase kinase 14 (MAP3K14, NIK, K04466) [EC 2.7.11.25]: human MAP3K14
inhibitor of nuclear factor kappa-B kinase subunit alpha (IKBKA, IKKA, K04467) [EC 2.7.11.10]: human CHUK
nemo like kinase (NLK, K04468) [EC 2.7.11.24]: human NLK
nuclear factor of kappa light polypeptide gene enhancer in B-cells 2 (NFKB2, K04469): human NFKB2
interleukin 1 beta (IL1B, K04519): human IL1B
insulin (INS, K04526): human INS
insulin receptor (INSR, CD220, K04527) [EC 2.7.10.1]: human INSR
TGF-beta receptor type-1 (TGFBR1, ALK5, K04674) [EC 2.7.11.30]: human TGFBR1
interleukin 1 receptor accessory protein (IL1RAP, K04723): human IL1RAP
myeloid differentiation primary response protein MyD88 (MYD88, K04729): human MYD88
interleukin-1 receptor-associated kinase 1 (IRAK1, K04730) [EC 2.7.11.1]: human IRAK1
interleukin-1 receptor-associated kinase 4 (IRAK4, K04733) [EC 2.7.11.1]: human IRAK4
transcription factor p65 (RELA, K04735): human RELA
voltage-dependent calcium channel N type alpha-1B (CACNA1B, CAV2.2, K04849): human CACNA1B
voltage-dependent calcium channel L type alpha-1C (CACNA1C, CAV1.2, K04850): human CACNA1C
voltage-dependent calcium channel L type alpha-1D (CACNA1D, CAV1.3, K04851): human CACNA1D
voltage-dependent calcium channel R type alpha-1E (CACNA1E, CAV2.3, K04852): human CACNA1E
voltage-dependent calcium channel L type alpha-1F (CACNA1F, CAV1.4, K04853): human CACNA1F
voltage-dependent calcium channel T type alpha-1G (CACNA1G, CAV3.1, K04854): human CACNA1G
voltage-dependent calcium channel T type alpha-1H (CACNA1H, CAV3.2, K04855): human CACNA1H
voltage-dependent calcium channel T type alpha-1I (CACNA1I, CAV3.3, K04856): human CACNA1I
voltage-dependent calcium channel L type alpha-1S (CACNA1S, CAV1.1, K04857): human CACNA1S
voltage-dependent calcium channel alpha-2/delta-1 (CACNA2D1, K04858): human CACNA2D1
voltage-dependent calcium channel alpha-2/delta-2 (CACNA2D2, K04859): human CACNA2D2
voltage-dependent calcium channel alpha-2/delta-3 (CACNA2D3, K04860): human CACNA2D3
voltage-dependent calcium channel alpha-2/delta-4 (CACNA2D4, K04861): human CACNA2D4
voltage-dependent calcium channel beta-1 (CACNB1, K04862): human CACNB1
voltage-dependent calcium channel beta-2 (CACNB2, K04863): human CACNB2
voltage-dependent calcium channel beta-3 (CACNB3, K04864): human CACNB3
voltage-dependent calcium channel beta-4 (CACNB4, K04865): human CACNB4
voltage-dependent calcium channel gamma-1 (CACNG1, K04866): human CACNG1
voltage-dependent calcium channel gamma-2 (CACNG2, K04867): human CACNG2
voltage-dependent calcium channel gamma-3 (CACNG3, K04868): human CACNG3
voltage-dependent calcium channel gamma-4 (CACNG4, K04869): human CACNG4
voltage-dependent calcium channel gamma-5 (CACNG5, K04870): human CACNG5
voltage-dependent calcium channel gamma-6 (CACNG6, K04871): human CACNG6
voltage-dependent calcium channel gamma-7 (CACNG7, K04872): human CACNG7
voltage-dependent calcium channel gamma-8 (CACNG8, K04873): human CACNG8
receptor tyrosine-protein kinase erbB-2 (ERBB2, HER2, K05083) [EC 2.7.10.1]: human ERBB2
receptor tyrosine-protein kinase erbB-3 (ERBB3, HER3, K05084) [EC 2.7.10.1]: human ERBB3
receptor tyrosine-protein kinase erbB-4 (ERBB4, HER4, K05085) [EC 2.7.10.1]: human ERBB4
insulin-like growth factor 1 receptor (IGF1R, CD221, K05087) [EC 2.7.10.1]: human IGF1R
platelet-derived growth factor receptor beta (PDGFRB, CD140B, K05089) [EC 2.7.10.1]: human PDGFRB
macrophage colony-stimulating factor 1 receptor (CSF1R, FMS, K05090) [EC 2.7.10.1]: human CSF1R
proto-oncogene tyrosine-protein kinase Kit (KIT, SCFR, K05091) [EC 2.7.10.1]: human KIT
fms-related tyrosine kinase 3 (FLT3, FLK2, K05092) [EC 2.7.10.1]: human FLT3
fibroblast growth factor receptor 2 (FGFR2, CD332, K05093) [EC 2.7.10.1]: human FGFR2
fibroblast growth factor receptor 3 (FGFR3, CD333, K05094) [EC 2.7.10.1]: human FGFR3
fibroblast growth factor receptor 4 (FGFR4, CD334, K05095) [EC 2.7.10.1]: human FGFR4
FMS-like tyrosine kinase 1 (FLT1, VEGFR1, K05096) [EC 2.7.10.1]: human FLT1
FMS-like tyrosine kinase 4 (FLT4, VEGFR3, K05097) [EC 2.7.10.1]: human FLT4
kinase insert domain protein receptor (KDR, VEGFR2, K05098) [EC 2.7.10.1]: human KDR
proto-oncogene tyrosine-protein kinase Met (MET, HGFR, K05099) [EC 2.7.10.1]: human MET
Eph receptor A2 (EPHA2, ECK, K05103) [EC 2.7.10.1]: human EPHA2
endothelial-specific receptor tyrosine kinase (TEK, TIE2, K05121) [EC 2.7.10.1]: human TEK
proto-oncogene tyrosine-protein kinase Ret (RET, K05126) [EC 2.7.10.1]: human RET
vascular endothelial growth factor A (VEGFA, K05448): human VEGFA
vascular endothelial growth factor C/D (VEGFC_D, K05449): human VEGFD, VEGFC
platelet derived growth factor C/D (PDGFC_D, K05450): human PDGFC, PDGFD
nerve growth factor, alpha (NGFA, K05451)
glial cell derived neurotrophic factor (GDNF, K05452): human GDNF
macrophage colony-stimulating factor 1 (CSF1, MCSF, K05453): human CSF1
fms-related tyrosine kinase 3 ligand (FLT3LG, K05454): human FLT3LG
insulin-like growth factor 1 (IGF1, K05459): human IGF1
hepatocyte growth factor (HGF, K05460): human HGF
KIT ligand (KITLG, K05461): human KITLG
ephrin-A (EFNA, K05462): human EFNA4-EFNA3, EFNA1, EFNA2, EFNA3, EFNA4, EFNA5
angiopoietin 1 (ANGPT1, K05465): human ANGPT1
angiopoietin 2 (ANGPT2, K05466): human ANGPT2
angiopoietin 4 (ANGPT4, K05467): human ANGPT4
M-phase inducer phosphatase 2 (CDC25B, K05866) [EC 3.1.3.48]: human CDC25B
serine/threonine-protein phosphatase 2B regulatory subunit (PPP3R, CNB, K06268): human CHP1, PPP3R1, PPP3R2, CHP2; budding yeast CNB1
inhibitor of nuclear factor kappa-B kinase subunit beta (IKBKB, IKKB, K07209) [EC 2.7.11.10]: human IKBKB
inhibitor of nuclear factor kappa-B kinase subunit gamma (IKBKG, IKKG, K07210): human IKBKG
GTPase KRas (KRAS, KRAS2, K07827): human KRAS; budding yeast RAS2, RAS1
GTPase NRas (NRAS, K07828): human NRAS
Ras-related protein R-Ras (RRAS, K07829): human RRAS
Ras-related protein R-Ras2 (RRAS2, TC21, K07830): human RRAS2
Ras-related protein M-Ras (MRAS, K07831): human MRAS
Ras-related protein Rap-1B (RAP1B, K07836): human RAP1B; budding yeast RSR1
Ras-related C3 botulinum toxin substrate 2 (RAC2, K07860): human RAC2
Ras-related C3 botulinum toxin substrate 3 (RAC3, K07861): human RAC3
Rap guanine nucleotide exchange factor 2 (RAPGEF2, PDZGEF1, K08018): human RAPGEF2
neurofibromin 1 (NF1, K08052): human NF1
Ras GTPase-activating protein 2 (RASA2, GAP1M, K08053): human RASA2
transforming growth factor, alpha (TGFA, K08774): human TGFA
A-Raf proto-oncogene serine/threonine-protein kinase (ARAF, ARAF1, K08845) [EC 2.7.11.1]: human ARAF
transcription factor RelB (RELB, K09253): human RELB
amphiregulin (AREG, K09782): human AREG, AREGB
epiregulin (EREG, K09784): human EREG
Ras-specific guanine nucleotide-releasing factor 2 (RASGRF2, K12326): human RASGRF2
RAS guanyl-releasing protein 2 (RASGRP2, K12361): human RASGRP2
RAS guanyl-releasing protein 3 (RASGRP3, K12362): human RASGRP3
RAS guanyl-releasing protein 4 (RASGRP4, K12363): human RASGRP4
neurotrophin 4 (NTF4, K12457): human NTF4
transforming growth factor beta-1 (TGFB1, K13375): human TGFB1
transforming growth factor beta-2 (TGFB2, K13376): human TGFB2
transforming growth factor beta-3 (TGFB3, K13377): human TGFB3
insulin-like growth factor 2 (IGF2, K13769): human IGF2
cytosolic phospholipase A2 (PLA2G4, CPLA2, K16342) [EC 3.1.1.4]: human PLA2G4B, PLA2G4E, PLA2G4F, PLA2G4D, PLA2G4A, PLA2G4C, JMJD7-PLA2G4B
ribosomal protein S6 kinase alpha-4 (RPS6KA4, MSK2, K16510) [EC 2.7.11.1]: human RPS6KA4
vascular endothelial growth factor B (VEGFB, K16858): human VEGFB
placenta growth factor (PGF, K16859): human PGF
nuclear factor of activated T-cells, cytoplasmic 3 (NFATC3, NFAT4, K17333): human NFATC3
platelet-derived growth factor subunit B (PDGFB, K17386): human PDGFB
mitogen-activated protein kinase kinase kinase MLK4 (MLK4, KIAA1804, K17534) [EC 2.7.11.25]: human MAP3K21
dual specificity protein phosphatase 3 (DUSP3, VHR, K17614) [EC 3.1.3.16, 3.1.3.48]: human DUSP3
tyrosine-protein phosphatase non-receptor type 5 (PTPN5, K18018) [EC 3.1.3.48]: human PTPN5
tyrosine-protein phosphatase non-receptor type 7 (PTPN7, K18019) [EC 3.1.3.48]: human PTPN7
fibroblast growth factor 1 (FGF1, K18496): human FGF1
fibroblast growth factor 2 (FGF2, K18497): human FGF2
dual specificity protein phosphatase 9 (DUSP9, MKP4, K18498) [EC 3.1.3.16, 3.1.3.48]: human DUSP9
classical protein kinase C beta type (PRKCB, K19662) [EC 2.7.11.13]: human PRKCB
classical protein kinase C gamma type (PRKCG, K19663) [EC 2.7.11.13]: human PRKCG
dual specificity protein phosphatase 10 (DUSP10, K20216) [EC 3.1.3.16, 3.1.3.48]: human DUSP10
dual specificity protein phosphatase 1 (DUSP1, K21278) [EC 3.1.3.16, 3.1.3.48]: human DUSP1
dual specificity protein phosphatase 6 (DUSP6, K21946) [EC 3.1.3.16, 3.1.3.48]: human DUSP6
fibroblast growth factor 23 (FGF23, K22428): human FGF23
fibroblast growth factor 21 (FGF21, K22429): human FGF21
fibroblast growth factor 19 (FGF19, K22603): human FGF19
neurturin (NRTN, K25414): human NRTN
artemin (ARTN, K25415): human ARTN
persephin (PSPN, K25416): human PSPN
astrocytic phosphoprotein PEA-15 (PEA15, K29115): human PEA15

Compounds:
Calcium cation (C00076)
Diacylglycerol (C00165)
Lipopolysaccharide (C00338)
3',5'-Cyclic AMP (C00575)
D-myo-Inositol 1,4,5-trisphosphate (C01245)

Network elements (human):
EGF-EGFR-RAS-ERK signaling pathway (N00001)
PDGF-PDGFR-RAS-ERK signaling pathway (N00015)
FGF-FGFR-RAS-ERK signaling pathway (N00019)
IL1-IL1R-p38 signaling pathway (N00186)
IL1-IL1R-JNK signaling pathway (N00188)
KITLG-KIT-RAS-ERK signaling pathway (N00215)
HGF-MET-RAS-ERK signaling pathway (N00216)
FLT3LG-FLT3-RAS-ERK signaling pathway (N00217)
TGFA-EGFR-RAS-ERK signaling pathway (N00229)
IGF-IGF1R-RAS-ERK signaling pathway (N00233)
EREG-EGFR-RAS-ERK signaling pathway (N00277)
AREG-EGFR-RAS-ERK signaling pathway (N00279)
EGF-EGFR-RAS-JNK signaling pathway (N00542)
RAC/CDC42-PAK-ERK signaling pathway (N01119)
GF-RTK-RAS-ERK signaling pathway (N01592)
Regulation of GF-RTK-RAS-ERK signaling, PTP (N01593)
MLK-JNK signaling pathway (N01594)
Regulation of GF-RTK-RAS-ERK signaling, SPRED and NF1 (N01597)
Regulation of GF-RTK-RAS-ERK signaling, RasGAP (N01600)
ERK-RSK signaling (N01601)
ERK-MYC signaling pathway (N01602)

Diseases:
Short-rib thoracic dysplasia (H02157)

Related pathways:
Phosphatidylinositol signaling system (map04070)
Cell cycle (map04110)
p53 signaling pathway (map04115)
Apoptosis (map04210)
Wnt signaling pathway (map04310)
TNF signaling pathway (map04668)

Cross-references:
GO: 0000165

References:
Chen Z et al. MAP kinases. Chem Rev 101:2449-76 (2001) doi:10.1021/cr000241p
Tanoue T and Nishida E. Docking interactions in the mitogen-activated protein kinase cascades. Pharmacol Ther 93:193-202 (2002) doi:10.1016/S0163-7258(02)00188-2
Dent P et al. MAPK pathways in radiation responses. Oncogene 22:5885-96 (2003) doi:10.1038/sj.onc.1206701
Huang EJ and Reichardt LF. Trk receptors: roles in neuronal signal transduction. Annu Rev Biochem 72:609-42 (2003) doi:10.1146/annurev.biochem.72.121801.161629
Harper SJ and LoGrasso P. Signalling for survival and death in neurones: the role of stress-activated kinases, JNK and p38. Cell Signal 13:299-310 (2001) doi:10.1016/S0898-6568(01)00148-6
Takeda K and Ichijo H. Neuronal p38 MAPK signalling: an emerging regulator of cell fate and function in the nervous system. Genes Cells 7:1099-111 (2002) doi:10.1046/j.1365-2443.2002.00591.x
Yang SH et al. Transcriptional regulation by the MAP kinase signaling cascades. Gene 320:3-21 (2003) doi:10.1016/S0378-1119(03)00816-3
Zhu X et al. The role of mitogen-activated protein kinase pathways in Alzheimer's disease. Neurosignals 11:270-81 (2002) doi:10.1159/000067426
Cho H et al. Silica induces nuclear factor-kappaB activation through TAK1 and NIK in Rat2 cell line. Toxicol Lett 143:323-30 (2003) doi:10.1016/S0378-4274(03)00193-0
Lemmon MA and Schlessinger J. Cell signaling by receptor tyrosine kinases. Cell 141:1117-34 (2010) doi:10.1016/j.cell.2010.06.011
Skaper SD. The neurotrophin family of neurotrophic factors: an overview. Methods Mol Biol 846:1-12 (2012) doi:10.1007/978-1-61779-536-7_1
Chu WM. Tumor necrosis factor. Cancer Lett 328:222-5 (2013) doi:10.1016/j.canlet.2012.10.014
Newton K and Dixit VM. Signaling in innate immunity and inflammation. Cold Spring Harb Perspect Biol 4:a006049 (2012) doi:10.1101/cshperspect.a006049
Gaestel M et al. Targeting innate immunity protein kinase signalling in inflammation. Nat Rev Drug Discov 8:480-99 (2009) doi:10.1038/nrd2829
Ajibade AA et al. Cell type-specific function of TAK1 in innate immune signaling. Trends Immunol 34:307-16 (2013) doi:10.1016/j.it.2013.03.007
Turner MD et al. Cytokines and chemokines: At the crossroads of cell signalling and inflammatory disease. Biochim Biophys Acta 1843:2563-2582 (2014) doi:10.1016/j.bbamcr.2014.05.014
PubMed ids linked to this entry: 11369511, 11749383, 12191611, 12390245, 12566928, 12676795, 12849693, 12947395, 14597384, 19483709, 20602996, 22296764, 22367796, 23085193, 23664135, 24892271
